MNXR97007: Cysteine synthase

Reaction: hydrogen sulfide + O-acetyl-L-serine = acetate + L-cysteine
Mass and charge balanced.
Compounds:
- hydrogen sulfide (MNXM1366460; chebi:29919), HS, charge -1, SMILES [H][S-]
- O-acetyl-L-serine (MNXM418; chebi:58340), C5H9NO4, charge 0, SMILES CC(=O)OC[C@H]([NH3+])C(=O)[O-]
- acetate (MNXM26; chebi:30089), C2H3O2, charge -1, SMILES CC(=O)[O-]
- L-cysteine (MNXM738068; chebi:35235), C3H7NO2S, charge 0, SMILES [NH3+][C@@H](CS)C(=O)[O-]
EC numbers: 2.5.1.47 (cysteine synthase); 2.5.1.65 (O-phosphoserine sulfhydrylase)

The same reaction in each source database:
- BiGG CYSS (Cysteine synthase): Acetate + L-Cysteine + H+ = O-Acetyl-L-serine + Hydrogen sulfide
- BiGG CYSS_1 (Cysteine synthase): Acetate + L-Cysteine = O-Acetyl-L-serine + Hydrogen sulfide
- BiGG CYSS_2 (Cysteine synthase): Acetate + L-Cysteine = O-Acetyl-L-serine + Hydrogen sulfide
- BiGG CYSS_m (Cysteine synthase, mitochondria): Acetate + L-Cysteine = O-Acetyl-L-serine + Hydrogen sulfide
- KEGG R00897 (O3-acetyl-L-serine:hydrogen-sulfide 2-amino-2-carboxyethyltransferase; O3-acetyl-L-serine acetate-lyase (adding hydrogen sulfide)): O-Acetyl-L-serine + Hydrogen sulfide <=> L-Cysteine + Acetate
- MetaCyc ACSERLY-RXN: O-acetyl-L-serine + hydrogen sulfide => L-cysteine + acetate + H+
- Rhea 14829: O-acetyl-L-serine + hydrogen sulfide = L-cysteine + acetate
- SABIO-RK 1220: Hydrogen sulfide + O-Acetyl-L-serine = L-Cysteine + Acetate
- ModelSEED rxn00649 (O3-acetyl-L-serine:hydrogen-sulfide 2-amino-2-carboxyethyltransferase; 3-O-acetyl-L-serine:hydrogen-sulfide 2-amino-2-carboxyethyltransferase; Cysteine synthase; O-acetyl-L-serine sulfhydrylase; O-acetyl-L-serine sulfohydrolase; O-acetylserine (thiol)-lyase; O-acetylserine (thiol)-lyase A; O-acetylserine sulfhydrylase; O3-acetyl-L-serine acetate-lyase (adding hydrogen sulfide); O3-acetyl-L-serine acetate-lyase (adding hydrogen-sulfide); R00897; S-sulfocysteine synthase; acetylserine sulfhydrylase; cysteine synthase; cysteine synthase (reversible); cysteine synthetase; cysteinesynthase): H2S + O-Acetyl-L-serine = Acetate + L-Cysteine
- ModelSEED rxn19041 (O-acetyl-L-serine sulfhydrylase; 3-O-acetyl-L-serine:hydrogen-sulfide 2-amino-2-carboxyethyltransferase; ACSERLY-RXN.d; Cysteine synthase; O-acetyl-L-serine sulfohydrolase; O-acetylserine (thiol)-lyase; O-acetylserine (thiol)-lyase A; O-acetylserine sulfhydrylase; O3-acetyl-L-serine acetate-lyase (adding hydrogen sulfide); O3-acetyl-L-serine acetate-lyase (adding hydrogen-sulfide); O3-acetyl-L-serine:hydrogen-sulfide 2-amino-2-carboxyethyltransferase; S-sulfocysteine synthase; acetylserine sulfhydrylase; cysteine synthase; cysteine synthase (reversible); cysteine synthetase; cysteinesynthase): H2S + O-Acetyl-L-serine = Acetate + L-Cysteine
- ModelSEED rxn19042 (O-acetyl-L-serine sulfhydrylase; 3-O-acetyl-L-serine:hydrogen-sulfide 2-amino-2-carboxyethyltransferase; ACSERLY-RXN.m; Cysteine synthase; O-acetyl-L-serine sulfohydrolase; O-acetylserine (thiol)-lyase; O-acetylserine (thiol)-lyase A; O-acetylserine sulfhydrylase; O3-acetyl-L-serine acetate-lyase (adding hydrogen sulfide); O3-acetyl-L-serine acetate-lyase (adding hydrogen-sulfide); O3-acetyl-L-serine:hydrogen-sulfide 2-amino-2-carboxyethyltransferase; S-sulfocysteine synthase; acetylserine sulfhydrylase; cysteine synthase; cysteine synthase (reversible); cysteine synthetase; cysteinesynthase): H2S + O-Acetyl-L-serine = Acetate + L-Cysteine
- ModelSEED rxn32343 (Cysteine synthase; 3-O-acetyl-L-serine:hydrogen-sulfide 2-amino-2-carboxyethyltransferase; O-acetyl-L-serine sulfhydrylase; O-acetyl-L-serine sulfohydrolase; O-acetylserine (thiol)-lyase; O-acetylserine (thiol)-lyase A; O-acetylserine sulfhydrylase; O3-acetyl-L-serine acetate-lyase (adding hydrogen sulfide); O3-acetyl-L-serine acetate-lyase (adding hydrogen-sulfide); O3-acetyl-L-serine:hydrogen-sulfide 2-amino-2-carboxyethyltransferase; S-sulfocysteine synthase; acetylserine sulfhydrylase; cysteine synthase; cysteine synthase (reversible); cysteine synthetase; cysteinesynthase; rxn143_x): H2S + O-Acetyl-L-serine = Acetate + L-Cysteine
- VMH CYSS: Hydrogen sulfide + O-Acetyl-L-serine => h + Acetate + L-cysteine
